[methyl-Co(III) methylamine-specific corrinoid protein]:coenzyme M methyltransferase
Rhea reaction RHEA:45216

Enzyme classification: EC 2.1.1.247, [methyl-Co(III) methylamine-specific corrinoid protein]:coenzyme M methyltransferase
Equation: methyl-Co(III)-[dimethylamine-specific corrinoid protein] + coenzyme M = Co(I)-[dimethylamine-specific corrinoid protein] + methyl-coenzyme M + H(+)
Left side:
- methyl-Co(III)-[dimethylamine-specific corrinoid protein]: GENERIC:11122; reactive part methyl-Co(III) (CHEBI:85035)
- coenzyme M [coenzyme M(1−)]: CHEBI:58319; formula C2H5O3S2, charge -1; SMILES O=S(=O)([O-])CCS
Right side:
- Co(I)-[dimethylamine-specific corrinoid protein]: GENERIC:11123; reactive part Co(+) (CHEBI:85033)
- methyl-coenzyme M [methyl-CoM(1−)]: CHEBI:58286; formula C3H7O3S2, charge -1; SMILES CSCCS(=O)(=O)[O-]
- H(+) [hydron]: CHEBI:15378; formula H, charge 1; SMILES [H+]
Reaction SMILES (left to right): C[Co+2].O=S(=O)([O-])CCS>>[Co+].CSCCS(=O)(=O)[O-].[H+]
Status: approved, chemically balanced.
Gene Ontology function: GO:0043833 [methyl-Co(III) methylamine-specific corrinoid protein]:coenzyme M methyltransferase activity
Cross-references: MetaCyc RXN-8101
Comment: As the precise nature of the cobalamin present in the corrinoid protein is not known, it has not been included in the reactive part of the macromolecule.

Literature: PMID:10852929
